Curated chemical-gene interactions, Comparative Toxicogenomics Database
Organism: Homo sapiens

The compound results in decreased activity of protein:
- KCNH2 (PMID 28551711)

Compound: quifenadine (MeSH C014742)
